Pathway figure: Danshen is shown to regulate the TLR signalling pathway
Paper: Danshen (Salvia miltiorrhiza) restricts MD2/TLR4‐MyD88 complex formation and signalling in acute myocardial infarction‐induced heart failure. Xiaoping Wang, et al. J Cell Mol Med. 2020 Sep;24(18):10677-10692. PMC7521313, F3
Possible Homo sapiens genes, matched automatically to the figure's text: SPP1, TLR2, CD86, MAPK10, CD80, PIK3CD, CXCL10, MAPK13, TLR8, IRF5, TLR9, TLR4, RAC1, TOLLIP, 100187907, IL6, FADD, LBP, IL4, CD14, TAB2, TIRAP, FRK, PAM, CD4, CTSK, IK

Caption: Danshen is shown to regulate the TLR signalling pathway. (A) The differentially expressed genes between the DS (15 μg/kg) group and the model group in the TLR signalling pathway. The arrows represent the up‐regulated or down‐regulated expression of gene. (B) Toll‐like receptor signalling pathway—reference pathway in KEGG. (C) Gene expressions of Tlr4, Cd86, Tlr9, Tlr2, Cd80, Tlr8, Irf5 and Spp1 were validated by using real‐time fluorescent quantitative PCR. Values were calculated by transforming the estimated marginal means from the RM‐ANOVA with a fold change = 2−DDCT. N = 5 per group, *P < .05, **P < .01
